Biosynthesis of melanins from T4HN in bacteria and fungi
Bacterial Enzymes Catalyzing the Synthesis of 1,8-Dihydroxynaphthalene, a Key Precursor of Dihydroxynaphthalene Melanin, from Sorangium cellulosum. Yusuke Sone, et al. Appl Environ Microbiol. 2018 May 1;84(9):e00258-18. PMC5930340, FIG 1

Biosynthesis of melanins from T4HN in bacteria and fungi. (A) The pathway of biosynthesis of 1,8-DHN by bacterial and fungal enzymes. The bacterial and fungal enzymes are represented in plain and italic letters, respectively. Under the enzyme description, family names of enzymes are given in brackets. (B) HPQ melanin and mompain biosynthesis by bacterial enzymes. Boldface numbers represent compound numbers.

Automatic matches of the figure's words to Homo sapiens gene names (unchecked): CAVIN2
